Organism: Homo sapiens
Source: Exocarta, tissue

Members (2053):
- A2M, AACS, AARS1, ABCA1, ABCB1, ABCC1, ABCC2, ABCC3, ABCE1, ABCF1, ABCF2, ABCF3, ABCG2, ABI1, ABI2, ABRAXAS2, ACAA1, ACAA2, ACACA, ACAT1, ACAT2, ACBD3, ACE, ACE2, ACLY, ACO1, ACO2, ACOT7, ACP1, ACP2, ACP3, ACSL3, ACSL5, ACTA1, ACTA2, ACTB, ACTBL2, ACTC1, ACTG1, ACTG2, ACTL6A, ACTN1, ACTN2, ACTN4, ACTR1A, ACTR1B, ACTR2, ACTR3, ACY1, ADAM10
- ADAM15, ADAM17, ADAM9, ADD1, ADGRE5, ADGRG1, ADK, ADSL, ADSS2, AFDN, AGO2, AGR2, AGR3, AGRN, AHCY, AHNAK, AHSG, AIFM1, AIMP1, AIMP2, AKR1A1, AKR1B10, AKR1C1, AKR1C3, AKR7A2, AKR7A3, ALB, ALCAM, ALDH16A1, ALDH18A1, ALDH1A1, ALDH1B1, ALDH2, ALDH3A1, ALDH7A1, ALDH9A1, ALDOA, ALDOB, ALDOC, ALPG, ALPP, ALYREF, ANAPC4, ANKFY1, ANKH, ANKRD28, ANO6, ANP32A, ANPEP, ANXA1
- ANXA11, ANXA13, ANXA2, ANXA2P2, ANXA3, ANXA4, ANXA5, ANXA6, ANXA7, AOC1, AP1B1, AP1G1, AP1M2, AP2A1, AP2A2, AP2B1, AP2M1, AP3B1, AP3D1, APEH, APEX1, API5, APLP2, APMAP, APOA1, APOC3, APOE, APP, APRT, AREG, ARF1, ARF3, ARF4, ARF5, ARF6, ARFGEF1, ARFGEF2, ARFIP1, ARHGAP1, ARHGAP17, ARHGAP35, ARHGDIA, ARHGEF1, ARID1A, ARL6IP1, ARL8A, ARL8B, ARMC6, ARPC1B, ARPC2
- ARPC3, ARPC4, ARPC5L, ARRDC1, ARVCF, ASAP1, ASNS, ASS1, ATG7, ATIC, ATL2, ATL3, ATP1A1, ATP1A2, ATP1A3, ATP1A4, ATP1B1, ATP1B3, ATP2A2, ATP2B1, ATP2B2, ATP2B4, ATP2C1, ATP4A, ATP5F1A, ATP5F1B, ATP5ME, ATP5MG, ATP5PO, ATP6AP2, ATP6V0A1, ATP6V1A, ATP6V1B2, ATP6V1E1, ATP6V1H, ATP8B1, AURKB, B2M, B3GNT3, B4GALT1, B4GALT4, BABAM2, BAG5, BAG6, BAIAP2, BAIAP2L1, BANF1, BASP1, BCAM, BCAP31
- BIN1, BIRC6, BLMH, BLVRB, BMP4, BOP1, BRD4, BRI3BP, BROX, BSG, BUB3, BZW2, C12orf57, C2CD5, C5, C9, CA12, CA9, CAB39, CAD, CALM1, CALM2, CALM3, CALR, CALU, CAMK2D, CAND1, CANT1, CANX, CAP1, CAPN1, CAPN2, CAPN5, CAPN7, CAPNS1, CAPZA1, CAPZA2, CAPZB, CARM1, CARMIL1, CARS1, CASK, CAT, CBLB, CBR1, CBR3, CBX3, CC2D1A, CCAR1, CCAR2
- CCDC47, CCDC50, CCN1, CCT2, CCT3, CCT4, CCT5, CCT6A, CCT7, CCT8, CD151, CD24, CD276, CD2AP, CD44, CD46, CD47, CD55, CD58, CD59, CD5L, CD63, CD81, CD82, CD9, CD99, CDC16, CDC27, CDC37, CDC42, CDC42BPB, CDC42BPG, CDCP1, CDH1, CDH17, CDH3, CDHR2, CDK1, CEACAM1, CEACAM5, CEACAM6, CEL, CEMIP, CEMIP2, CEP55, CES2, CFL1, CFL2, CHD4, CHLSN
- CHMP1A, CHMP1B, CHMP2A, CHMP2B, CHMP4A, CHMP4B, CHMP4C, CHMP5, CHMP6, CHP1, CIB1, CIT, CKAP4, CKAP5, CKB, CKMT1A, CLDN1, CLDN2, CLDN3, CLDN4, CLDN7, CLDND1, CLIC1, CLIC4, CLN3, CLRN3, CLSTN1, CLTA, CLTB, CLTC, CLTCL1, CLU, CMAS, CMPK1, CNDP2, CNKSR2, CNKSR3, CNNM2, CNNM3, CNOT1, CNP, CNPY2, COCH, COG4, COL12A1, COMT, COPA, COPB1, COPB2, COPE
- COPG1, COPG2, COPS2, COPS3, COPS4, COPS6, COPS8, COPZ1, CORO1B, CORO1C, COX4I1, COX5B, CP, CPNE1, CPNE2, CPNE3, CPNE5, CPOX, CPSF1, CRB3, CRK, CRKL, CRYBG1, CRYL1, CRYZ, CRYZL1, CS, CSE1L, CSK, CSNK1A1, CSNK2A1, CSNK2A2, CSNK2B, CSPG4, CSRP1, CST3, CSTB, CSTF1, CTBP1, CTBP2, CTH, CTNNA1, CTNNA2, CTNNB1, CTNND1, CTPS1, CTPS2, CTSA, CTSC, CTSD
- CTSF, CTSH, CTSS, CTTN, CUL1, CUL3, CUL4A, CUL4B, CUL5, CXADR, CYB5A, CYFIP1, CYRIB, CYSTM1, DAAM1, DAG1, DARS1, DBNL, DCAF7, DCD, DCPS, DCTN2, DCTPP1, DCUN1D3, DCXR, DDAH1, DDAH2, DDB1, DDR1, DDRGK1, DDX1, DDX17, DDX18, DDX19A, DDX21, DDX39A, DDX39B, DDX3X, DDX46, DDX5, DDX6, DEK, DERA, DHCR24, DHFR, DHRS7, DHX15, DHX30, DHX36, DHX9
- DIAPH3, DIMT1, DIP2A, DIP2B, DIP2C, DIS3, DKC1, DLAT, DLG1, DLG3, DLST, DMBT1, DMD, DNAJA1, DNAJA2, DNAJB1, DNAJB11, DNAJC13, DNAJC2, DNAJC5, DNASE1L1, DNM1L, DNM2, DNMT1, DNPEP, DNPH1, DOCK7, DPEP1, DPP3, DPP4, DPP7, DPYSL2, DPYSL3, DRG1, DSC2, DSG1, DSG2, DSG3, DSP, DSTN, DTX2, DTX3L, DTX4, DYNC1H1, DYNC1I2, DYNC1LI1, DYNLL1, DYNLT1, EBNA1BP2, ECE1
- ECHDC1, ECPAS, EDC3, EDIL3, EEF1A1, EEF1A1P5, EEF1A2, EEF1B2, EEF1D, EEF1E1, EEF1G, EEF2, EFHD2, EFNB1, EFNB2, EFR3A, EFTUD2, EGFR, EHD1, EHD3, EHD4, EIF1AY, EIF2A, EIF2B1, EIF2S1, EIF2S2, EIF2S3, EIF3A, EIF3B, EIF3C, EIF3D, EIF3E, EIF3F, EIF3H, EIF3I, EIF3K, EIF3L, EIF3M, EIF4A1, EIF4A2, EIF4A3, EIF4E, EIF5, EIF5A, EIF6, ELOC, EML4, ENO1, ENO2, ENO3
- ENPP3, EPB41L1, EPB41L2, EPB41L4B, EPB41L5, EPCAM, EPHA1, EPHA2, EPHA4, EPHA5, EPHB1, EPHB2, EPHB3, EPHB4, EPN1, EPN2, EPPK1, EPRS1, EPS8, EPS8L1, EPS8L2, EPS8L3, ERBB2, ERBB3, ERLIN1, ERLIN2, ERP29, ERP44, ESD, ESRP1, ESRP2, ESYT1, ESYT2, ETF1, ETFA, ETFB, ETHE1, EXOC1, EXOC7, EXOC8, EXOSC1, EZR, F11R, F2, F3, F5, F7, F8A3, FABP1, FABP5
- FAM120A, FAM171A1, FAM177A1, FAM234A, FAM3C, FAM83F, FAM83H, FAM98B, FARP1, FARP2, FARSA, FAS, FASLG, FASN, FAT1, FBP1, FCGBP, FCSK, FDFT1, FDPS, FEN1, FERMT1, FGFBP1, FGFR4, FKBP1A, FKBP4, FLAD1, FLG2, FLII, FLNA, FLNB, FLOT1, FLOT2, FLVCR1, FN1, FN3K, FNTA, FOLR1, FRAT1, FTSJ3, FUBP3, FUCA1, FUCA2, FUS, FUT2, FUT8, FXR1, FXR2, FYCO1, FYN
- FZD7, G3BP1, G6PD, GAA, GAK, GALE, GALK1, GALNT2, GALNT6, GALNT7, GANAB, GAPDH, GAR1, GARS1, GART, GAS6, GBA1, GBF1, GC, GCN1, GDA, GDF15, GDI1, GDI2, GDPD5, GEMIN5, GFPT1, GFUS, GGCT, GGH, GGT1, GIPC1, GLA, GLB1, GLG1, GLT8D1, GLUD1, GLUL, GMDS, GMPPB, GMPS, GNA11, GNA13, GNAI1, GNAI2, GNAI3, GNAQ, GNAS, GNB1, GNB2
- GNB3, GNB4, GNE, GNG12, GNL3, GNPDA1, GNPNAT1, GOLGA2, GOLGA3, GOLGA5, GOLGA7, GOLGB1, GOLIM4, GOLM1, GOLPH3, GOT1, GOT2, GPA33, GPC1, GPC4, GPI, GPRC5A, GPRC5C, GPS1, GPX2, GRB2, GRB7, GRHPR, GRK2, GSK3A, GSK3B, GSN, GSPT1, GSR, GSTK1, GSTO1, GSTP1, GTF3C4, GTF3C5, GTPBP1, GYS1, H1-0, H1-1, H1-2, H1-3, H1-4, H1-5, H2AC12, H2AC14, H2AC15
- H2AC18, H2AC20, H2AC21, H2AC25, H2AC4, H2AC7, H2AJ, H2AX, H2AZ2, H2BC1, H2BC18, H2BC21, H2BC5, H2BC7, H3-3A, H3C11, H3C15, H4C4, HADH, HADHA, HAPLN1, HAT1, HBA2, HDAC1, HDAC2, HDGF, HDLBP, HEBP1, HEPH, HEXA, HEXB, HGH1, HGS, HINT3, HK2, HLA-A, HLA-B, HLA-C, HLA-E, HLA-H, HM13, HMGB1, HMGB2, HMGCS1, HNRNPA0, HNRNPA2B1, HNRNPA3, HNRNPAB, HNRNPC, HNRNPCL2
- HNRNPD, HNRNPDL, HNRNPF, HNRNPH1, HNRNPH2, HNRNPH3, HNRNPK, HNRNPL, HNRNPR, HNRNPU, HNRNPUL2, HP, HP1BP3, HPCAL1, HPR, HPRT1, HPX, HRAS, HRNR, HSD17B4, HSH2D, HSP90AA1, HSP90AA2P, HSP90AA4P, HSP90AB1, HSP90AB2P, HSP90AB3P, HSP90B1, HSPA13, HSPA1A, HSPA1B, HSPA1L, HSPA2, HSPA4, HSPA5, HSPA6, HSPA7, HSPA8, HSPA9, HSPB1, HSPD1, HSPE1, HSPG2, HSPH1, HTATIP2, HUWE1, HYOU1, IARS1, ICAM1, ICAM2
- IDE, IDH1, IDH2, IDI1, IFITM1, IFITM2, IFITM3, IGF1R, IGF2BP2, IGHG1, IGHG2, IGHG3, IGHG4, IGHM, IGHV4-31, IGKC, IGKV1-5, IGKV2-24, IGKV3-20, IGSF3, IGSF8, ILF2, ILF3, ILK, IMPDH2, INF2, INSR, IPO4, IPO5, IPO7, IPO8, IPO9, IQGAP1, IQGAP2, IQGAP3, IST1, ITCH, ITGA2, ITGA3, ITGA6, ITGA9, ITGAV, ITGB1, ITGB3, ITGB4, ITGB5, ITGB6, ITM2B, ITM2C, ITPA
- ITPRIPL2, JAG1, JAK1, JPT1, JUP, KARS1, KCT2, KCTD14, KHDRBS1, KHSRP, KIF21A, KIF23, KIF2A, KIF5B, KIFBP, KIRREL1, KIT, KL, KLC1, KLC2, KLC4, KLK6, KPNA1, KPNA2, KPNA3, KPNA4, KPNA6, KPNB1, KRAS, KRR1, KRT1, KRT10, KRT13, KRT14, KRT15, KRT16, KRT17, KRT18, KRT19, KRT2, KRT20, KRT24, KRT25, KRT27, KRT28, KRT3, KRT31, KRT38, KRT4, KRT5
- KRT6A, KRT6B, KRT6C, KRT7, KRT72, KRT75, KRT76, KRT77, KRT78, KRT79, KRT8, KRT9, KRTCAP3, KTN1, LAMA5, LAMB1, LAMB2, LAMB3, LAMC1, LAMP1, LAMP2, LAMTOR1, LANCL2, LAP3, LARS1, LAS1L, LASP1, LCK, LCP1, LDHA, LDHB, LDLR, LFNG, LGALS3, LGALS3BP, LGALS4, LGMN, LGR5, LIMA1, LIN7A, LIN7C, LIPA, LIPG, LIPH, LLGL2, LMAN2, LMBRD1, LMNA, LRBA, LRP4
- LRP5, LRP6, LRPPRC, LRRC1, LRRC47, LRRFIP1, LRSAM1, LSR, LSS, LTA4H, LTBP1, LY75, LYAR, LYN, LYPLA1, LYPLA2, LYZ, M6PR, MACC1, MACF1, MACROH2A1, MAGED2, MAN1A1, MANF, MAP4K4, MAPK1, MAPK13, MAPK1IP1L, MAPK3, MARCKS, MARCKSL1, MARK2, MARS1, MASP1, MAT2A, MAT2B, MATN2, MATR3, MBTPS1, MCM2, MCM3, MCM4, MCM5, MCM6, MCM7, MDH1, MDH2, MDK, ME1, MELTF
- MEMO1, MEP1A, MEP1B, MET, METAP2, METRNL, MFGE8, MGAT5, MIB1, MID1, MIF, MINK1, MISP, MITD1, MLEC, MLF2, MLKL, MME, MMP14, MMP15, MMP7, MMS19, MOB1B, MOV10, MPHOSPH6, MPST, MPZL1, MPZL2, MRI1, MRTO4, MSH2, MSH6, MSN, MST1R, MTA1, MTA2, MTAP, MTCH2, MTHFD1, MTREX, MTTP, MUC1, MUC13, MUC16, MUC17, MVB12A, MVB12B, MVP, MYADM, MYCBP2
- MYDGF, MYG1, MYH10, MYH11, MYH14, MYH9, MYL12A, MYL12B, MYL6, MYL6B, MYO15B, MYO16, MYO18A, MYO1A, MYO1B, MYO1C, MYO1D, MYO1E, MYO5A, MYO5B, MYO6, MYO7A, MYO9B, MYOF, MYORG, NAA10, NAA15, NAA16, NAB2, NACA, NADSYN1, NAE1, NAMPT, NANS, NAP1L1, NAPA, NAPG, NAPRT, NARS1, NAT10, NBEAL2, NCALD, NCAPD2, NCAPH, NCBP1, NCK1, NCK2, NCKAP1, NCOA4, NCR3LG1
- NCSTN, NDRG1, NECTIN2, NECTIN3, NEDD4, NEDD4L, NEDD8, NEU1, NF1, NHERF1, NHP2, NHS, NHSL3, NIBAN2, NIFK, NIT2, NME1, NME2, NMT1, NOMO1, NONO, NOP16, NOP2, NOP56, NOP58, NOSTRIN, NOTCH1, NOTCH2, NPC1, NPEPPS, NPLOC4, NPM1, NPNT, NPTN, NQO1, NRAS, NRP1, NRP2, NSFL1C, NT5E, NUCB2, NUDC, NUDT21, NUP107, NUP85, NUP98, NUTF2, NXF1, OAS3, OCLN
- OLA1, OLFM4, OLFML3, OLR1, OPA1, OSBP, OSGEP, OTUB1, OXSR1, P2RX5, P4HB, PA2G4, PABPC1, PABPC4, PACSIN2, PACSIN3, PAFAH1B1, PAFAH1B3, PAICS, PAIP1, PAK6, PALS1, PALS2, PAPSS2, PARK7, PARP1, PARP14, PARP4, PATJ, PCBP1, PCBP2, PCDH1, PCID2, PCK1, PCNA, PCSK6, PCSK9, PCYT1B, PCYT2, PDCD10, PDCD6, PDCD6IP, PDIA3, PDIA4, PDIA6, PDS5B, PDXDC1, PDXK, PEBP1, PEF1
- PEPD, PERP, PES1, PFAS, PFDN4, PFKL, PFKM, PFKP, PFN1, PGAM1, PGAP6, PGD, PGK1, PGLS, PGM2L1, PGM3, PHB1, PHB2, PHF5A, PHGDH, PHLDA2, PICALM, PIGR, PIK3C2B, PIK3R1, PIN4, PIP4K2A, PITPNB, PKM, PKN2, PKP2, PKP3, PKP4, PLAA, PLAT, PLAU, PLAUR, PLBD1, PLCB3, PLCD1, PLCD3, PLCG1, PLEC, PLEK2, PLEKHB2, PLG, PLOD1, PLOD3, PLP2, PLPP2
- PLS1, PLS3, PLSCR1, PLSCR3, PLXNA1, PLXNA2, PLXNA3, PLXNB1, PLXNB2, PM20D2, PNKP, PNP, PODXL2, POF1B, POLD1, POLR1C, POLR1D, POLR2A, POLR2B, POLR2C, POP1, POR, POTEE, POTEF, POTEI, POTEKP, PPA1, PPA2, PPAT, PPFIA3, PPFIBP1, PPIA, PPIB, PPIL1, PPL, PPP1CA, PPP1CB, PPP1CC, PPP1R12A, PPP1R21, PPP1R7, PPP2CA, PPP2R1A, PPP2R1B, PPP2R2A, PPP3CA, PPP4C, PPP6C, PPT1, PRDX1
- PRDX2, PRDX3, PRDX4, PRDX5, PRDX6, PREP, PRKAG1, PRKAR2A, PRKCSH, PRKDC, PRKRA, PRMT1, PRMT5, PROCR, PROM1, PROM2, PRPF19, PRPF40A, PRPF6, PRPF8, PRPS2, PRPSAP1, PRRG1, PRSS22, PRSS23, PRSS3, PRSS8, PSAP, PSAT1, PSMA1, PSMA2, PSMA3, PSMA4, PSMA5, PSMA6, PSMA7, PSMB1, PSMB10, PSMB2, PSMB3, PSMB4, PSMB5, PSMB6, PSMB7, PSMB8, PSMC1, PSMC2, PSMC3, PSMC4, PSMC5
- PSMC6, PSMD1, PSMD11, PSMD12, PSMD13, PSMD14, PSMD2, PSMD3, PSMD4, PSMD5, PSMD6, PSMD7, PSMD8, PSMD9, PSME2, PSME3, PSME4, PSPC1, PTBP1, PTER, PTGES3, PTGFRN, PTK7, PTP4A1, PTP4A2, PTPN11, PTPN23, PTPRA, PTPRF, PTPRG, PTPRJ, PTPRK, PTTG1IP, PUM3, PUS7, PVR, PYCR3, PYGB, PYGL, PYGM, QNG1, QPCT, QSOX1, QSOX2, QTRT1, RAB10, RAB11A, RAB11B, RAB13, RAB14
- RAB15, RAB18, RAB1A, RAB1B, RAB20, RAB21, RAB22A, RAB23, RAB25, RAB27B, RAB2A, RAB33B, RAB35, RAB3GAP1, RAB43, RAB4B, RAB5A, RAB5B, RAB5C, RAB6A, RAB6B, RAB7A, RAB8A, RAB8B, RABGAP1, RAC1, RAC2, RAC3, RACGAP1, RACK1, RAD21, RAD23B, RAD50, RALA, RALB, RAN, RANBP2, RANGAP1, RAP1A, RAP1B, RAP1BL, RAP2A, RAP2B, RAP2C, RARS1, RASA1, RB1, RBBP4, RBBP7, RBM25
- RBM28, RCC1, RCC2, RCN1, RCN2, RDX, RECQL, REG4, RFC4, RHBDF1, RHBDF2, RHOA, RHOB, RHOBTB3, RHOC, RHOF, RHOG, RHOQ, RIPK3, RNASE4, RNF213, RNF40, RNH1, RNPEP, RNPS1, ROCK2, ROR1, RPA1, RPA2, RPL10, RPL10A, RPL11, RPL12, RPL13, RPL15, RPL17, RPL18, RPL18A, RPL19, RPL21, RPL22, RPL22L1, RPL23, RPL23A, RPL24, RPL27A, RPL28, RPL3, RPL30, RPL34
- RPL35, RPL35A, RPL38, RPL4, RPL5, RPL6, RPL7, RPL7A, RPL8, RPL9P8, RPLP0, RPLP0P6, RPLP1, RPLP2, RPN1, RPS10, RPS11, RPS12, RPS13, RPS14, RPS15, RPS15A, RPS16, RPS17, RPS18, RPS2, RPS20, RPS21, RPS23, RPS24, RPS25, RPS26, RPS27, RPS27A, RPS28, RPS3, RPS3A, RPS4X, RPS4Y1, RPS4Y2, RPS5, RPS6KA1, RPS6KA3, RPS7, RPS8, RPS9, RPSA, RPSA2, RRAS, RRAS2
- RRM1, RRM2, RRP12, RRP9, RSU1, RTCB, RTKN, RTN3, RTN4, RUFY1, RUVBL1, RUVBL2, S100A10, S100A11, S100A14, S100A16, S100A6, S100A9, S100P, SAE1, SAMHD1, SAR1A, SARG, SARS1, SART3, SATB1, SBDS, SCAMP2, SCAMP3, SCARB1, SCARB2, SCRIB, SCRN1, SCYL1, SDC1, SDC4, SDCBP, SDCBP2, SDF2L1, SDF4, SEC16A, SEC22B, SEC23B, SEC24A, SEC24B, SEC24C, SEC24D, SEH1L, SELENBP1, SERINC1
- SERINC3, SERINC5, SERPINA1, SERPINB1, SERPINB3, SERPINB5, SERPINB6, SERPINE2, SERPINF1, SERPINH1, SET, SETD4, SF3A3, SF3B1, SF3B2, SF3B3, SF3B6, SFN, SFPQ, SGSH, SGTA, SH3BP4, SH3GL1, SH3KBP1, SHB, SHC1, SHMT2, SI, SIGIRR, SKIC3, SKIC8, SKP1, SLC12A2, SLC12A7, SLC16A1, SLC16A3, SLC19A1, SLC1A1, SLC1A3, SLC1A4, SLC1A5, SLC20A1, SLC20A2, SLC25A4, SLC25A5, SLC25A6, SLC26A6, SLC29A1, SLC29A2, SLC2A1
- SLC2A3, SLC31A1, SLC38A1, SLC38A2, SLC38A5, SLC39A10, SLC39A14, SLC39A6, SLC3A1, SLC3A2, SLC43A1, SLC44A1, SLC44A2, SLC44A4, SLC45A2, SLC4A7, SLC52A2, SLC5A6, SLC6A6, SLC6A8, SLC6A9, SLC7A1, SLC7A5, SLC7A8, SLK, SMARCE1, SMC1A, SMC2, SMC3, SMC4, SMC5, SMCHD1, SMPDL3B, SMTN, SMU1, SNAP23, SND1, SNF8, SNRNP200, SNRNP70, SNRPA1, SNRPD1, SNRPD2, SNRPD3, SNRPE, SNRPG, SNRPN, SNTB1, SNTB2, SNX33
- SNX4, SNX6, SNX9, SOD1, SORBS3, SORD, SORL1, SORT1, SPAG1, SPAST, SPEN, SPINT1, SPINT2, SPR, SPTAN1, SPTBN1, SPTBN2, SQSTM1, SRC, SRGAP1, SRI, SRP14, SRP68, SRP9, SRPK1, SRPK2, SRRM2, SRRT, SRSF10, SRSF3, SRSF7, SSB, SSBP1, SSR4, SSRP1, ST13, ST14, ST3GAL4, STAG2, STAM, STAM2, STAMBP, STAP2, STARD10, STAT1, STAT3, STAU2, STEAP3, STIP1, STK24
- STK26, STRAP, STRBP, STRN3, STUB1, STX10, STX3, STX4, STX7, STXBP2, STXBP3, SUCLG1, SUCLG2, SULT2B1, SUPT16H, SVIP, SYK, SYNCRIP, SYNE2, SYNGR2, SYPL1, TACSTD2, TAGLN2, TALDO1, TAOK1, TARDBP, TARS1, TAX1BP1, TBC1D10A, TBCA, TBCD, TBK1, TCAF1, TCOF1, TCP1, TENM3, TEP1, TEX10, TF, TFRC, TGFBI, TGFBR2, THAP11, THBS1, THOC1, THOC2, THOC5, THOC6, THOP1, TIMP2
- TINAGL1, TIPRL, TJP2, TK1, TKFC, TKT, TLN1, TLN2, TM9SF2, TM9SF3, TM9SF4, TMBIM1, TMC6, TMC7, TMED1, TMED10, TMED2, TMED4, TMEM165, TMEM176B, TMEM200A, TMEM45B, TMEM51, TMEM63A, TMEM87A, TMPO, TMPRSS2, TMPRSS4, TNFRSF10D, TNFSF10, TNIK, TNK2, TNKS1BP1, TNPO1, TNPO3, TNS4, TOE1, TOLLIP, TOM1, TOM1L1, TOM1L2, TOMM22, TOMM70, TOP1, TOP2A, TOP2B, TOR1B, TPI1, TPM1, TPM3
- TPM4, TPP1, TPP2, TRAP1, TRAPPC3, TRIM25, TRIM26, TRIM28, TRIP10, TRIP12, TRMT1, TRMT1L, TRMT2A, TSG101, TSKU, TSPAN1, TSPAN14, TSPAN15, TSPAN5, TSPAN6, TSPAN8, TSR1, TTLL12, TTN, TTYH3, TUBA1A, TUBA1B, TUBA1C, TUBA3C, TUBA3D, TUBA3E, TUBA4A, TUBA4B, TUBA8, TUBB, TUBB1, TUBB2A, TUBB2B, TUBB3, TUBB4A, TUBB4B, TUBB6, TUBB8, TUBG1, TUBGCP3, TUFM, TXLNA, TXN, TXNRD1, U2AF1L4
- U2AF2, U2SURP, UBA1, UBA2, UBA52, UBA6, UBB, UBC, UBE2D3, UBE2L3, UBE2M, UBE2N, UBE2V1, UBE2V2, UBE3A, UBL3, UBR4, UBTD1, UBTD2, UCHL3, UEVLD, UFL1, UGDH, UGP2, UNC45A, UPF1, UQCRC2, USO1, USP14, USP5, USP6NL, USP7, USP9X, UTP14A, UTRN, UXS1, VAMP1, VAMP2, VAMP3, VAMP7, VAMP8, VAPB, VARS1, VASP, VAT1, VAV3, VBP1, VCL, VCP, VIL1
- VPS13C, VPS25, VPS26A, VPS28, VPS29, VPS35, VPS36, VPS37B, VPS37C, VPS4A, VPS4B, VPS51, VPS52, VTA1, VTN, VWA2, WARS1, WASF2, WASHC4, WASHC5, WDR1, WDR11, WDR12, WDR33, WDR43, WDR5, WDR82, WWP1, WWP2, XPNPEP1, XPO1, XPO5, XPO7, XRCC5, XRCC6, XRN2, YARS1, YBX1, YBX3, YES1, YIPF6, YWHAB, YWHAE, YWHAG, YWHAH, YWHAQ, YWHAZ, ZC3HAV1, ZDHHC20, ZDHHC5
- ZFC3H1, ZNF792, ZZEF1

Category: Colorectal cancer cells